a D-glutamyl-[D-glutamyl-carrier protein] (cpd48714) in ModelSEED biochemistry

formula C19H33N4O11PR2S, charge 0; SMILES *[NH2+][C@@H](COP(=O)([O-])OCC(C)(C)[C@@H](O)C(=O)NCCC(=O)NCCSC(=O)[C@H]([NH3+])CCC(=O)[O-])C(*)=O

MetaCyc D-glutamyl-D-glutamyl-PCP

Formed in:
- (D-glutamyl)adenylate + a holo-[D-glutamyl-carrier protein] <=> AMP + H+ + a D-glutamyl-[D-glutamyl-carrier protein] (rxn57742)
- ATP + D-Glutamate + a holo-[D-glutamyl-carrier protein] <=> PPi + AMP + a D-glutamyl-[D-glutamyl-carrier protein] (rxn58290)
Consumed in:
- a D-alanyl-[SulM alanyl-carrier protein domain] + a D-glutamyl-[D-glutamyl-carrier protein] <=> H+ + a holo-[D-glutamyl-carrier protein] + a D-glutamyl-gamma-D-alanyl-[SulM alanyl-carrier protein domain] (rxn57680)